MNXR193298: 3-hydroxyacyl-[acyl-carrier-protein] dehydratase

Reaction: a (3R)-3-hydroxy-7-methyloctanoyl-[acp] (MNXM1133874) = a (2E)-7-methyloct-2-enoyl-[acp] (MNXM1133925) + H2O (WATER)
Mass and charge balanced.
Compounds:
- a (3R)-3-hydroxy-7-methyloctanoyl-[acp] (MNXM1133874; metacycM:3-Hydroxy-7-Methyloctanoyl-ACPs), C23H41N3O10PS*2, charge -1, SMILES [*]N[C@@H](COP(=O)([O-])OCC(C)(C)[C@@H](O)C(=O)NCCC(=O)NCCSC(=O)C[C@H](O)CCCC(C)C)C([*])=O
- a (2E)-7-methyloct-2-enoyl-[acp] (MNXM1133925; metacycM:7-Methyl-Oct-2-enoyl-ACPs), C23H39N3O9PS*2, charge -1, SMILES [*]N[C@@H](COP(=O)([O-])OCC(C)(C)[C@@H](O)C(=O)NCCC(=O)NCCSC(=O)/C=C/CCCC(C)C)C([*])=O
- H2O (WATER; mnx:WATER), H2O, charge 0, SMILES [H]O[H]
EC numbers: 4.2.1.59 (3-hydroxyacyl-[acyl-carrier-protein] dehydratase)

The same reaction in each source database:
- MetaCyc RXN-21651: a (3R)-3-hydroxy-7-methyloctanoyl-[acp] => a (2E)-7-methyloct-2-enoyl-[acp] + H2O
